One subsystem of Genome-scale metabolic model of Staphylococcus epidermidis ATCC 12228 (BioModels MODEL2012220002), a genome-scale metabolic model of Staphylococcus epidermidis ATCC 12228: 34 reactions and 32 genes.

1. Acetyl-CoA C-acetyltransferase, EC 2.3.1.9
   2 Acetyl-CoA <-> Acetoacetyl-CoA + CoA  (cytosol)
   Genes: NP_763901.1 or NP_765939.1
   Rhea 21036, 21037; KEGG R00238; MetaNetX MNXR95194, MNXR341

2. Acetyl-CoA C-acyltransferase (butanoyl-CoA) (r), EC 2.3.1.16, 2.3.1.9
   Acetyl-CoA + Butanoyl-CoA <-> 3-Oxohexanoyl-CoA + CoA  (cytosol)
   Genes: NP_763901.1 or NP_765939.1
   Rhea 31111, 31112; KEGG R01177; MetaNetX MNXR95196, MNXR343

3. Acetyl-CoA C-acyltransferase (hexanoyl-CoA) (r), EC 2.3.1.9
   Acetyl-CoA + Hexanoyl-CoA (n-C6:0CoA) <-> 3-Oxooctanoyl-CoA + CoA  (cytosol)
   Genes: NP_763901.1
   Rhea 31203, 31204; KEGG R04747; MetaNetX MNXR95197, MNXR344

4. Acetyl-CoA C-acyltransferase (octanoyl-CoA) (r), EC 2.3.1.16, 2.3.1.9
   Acetyl-CoA + Octanoyl-CoA (n-C8:0CoA) <-> 3-Oxodecanoyl-CoA + CoA  (cytosol)
   Genes: NP_763901.1
   Rhea 31087, 31088; KEGG R03778; MetaNetX MNXR95198, MNXR345

5. Acetyl-CoA C-acyltransferase (decanoyl-CoA) (r), EC 2.3.1.9
   Acetyl-CoA + Decanoyl-CoA (n-C10:0CoA) <-> 3-Oxododecanoyl-CoA + CoA  (cytosol)
   Genes: NP_763901.1
   Rhea 31183, 31184; KEGG R04742; MetaNetX MNXR95199, MNXR346

6. Acetyl-CoA C-acyltransferase (dodecanoyl-CoA) (r), EC 2.3.1.16, 2.3.1.9
   Acetyl-CoA + Dodecanoyl-CoA (n-C12:0CoA) <-> 3-Oxotetradecanoyl-CoA + CoA  (cytosol)
   Genes: NP_763901.1
   Rhea 31091, 31092; KEGG R03858; MetaNetX MNXR95201, MNXR347

7. Acetyl-CoA C-acyltransferase (tetradecanoyl-CoA) (r), EC 2.3.1.155, 2.3.1.16, 2.3.1.9
   Acetyl-CoA + Tetradecanoyl-CoA (n-C14:0CoA) <-> 3-Oxohexadecanoyl-CoA + CoA  (cytosol)
   Genes: NP_763901.1
   Rhea 18161, 18162; KEGG R03991; MetaNetX MNXR95203, MNXR348

8. Alkaline phosphatase  Dihydroneopterin, EC 3.1.3.1
   2-Amino-4-hydroxy-6-(erythro-1,2,3-trihydroxypropyl)dihydropteridine triphosphate + 3 H2O -> Dihydroneopterin + 2 H+ + 3 Phosphate  (cytosol)
   Genes: NP_765752.1
   KEGG R04620; MetaNetX MNXR139295, MNXR603

9. Alkaline phosphatase, EC 3.1.3.-, 3.1.3.1, 3.1.3.2
   Dihydroxyacetone phosphate + H2O -> Dihydroxyacetone + Phosphate  (cytosol)
   Genes: NP_765752.1
   Rhea 51728, 51729; KEGG R01010; MetaNetX MNXR95764, MNXR662

10. Chromate transport via ABC system (periplasm)
   ATP [cytosol] + H2O [cytosol] + Chromate [periplasm] -> ADP [cytosol] + H+ [cytosol] + Phosphate [cytosol] + Chromate [cytosol]
   Genes: NP_763984.1
   MetaNetX MNXR96912, MNXR82055

11. Cytochrome oxidase bd (ubiquinol-8: 2 protons)
   2 H+ [cytosol] + 0.5 O2 [cytosol] + Ubiquinol-8 [cytosol] -> H2O [cytosol] + Ubiquinone-8 [cytosol] + 2 H+ [extracellular space]
   Genes: NP_764311.1 and NP_764312.1 and NP_764313.1 and NP_764314.1 and NP_764339.1 and NP_764340.1
   MetaNetX MNXR97031, MNXR55177

12. Fructose-6-phosphate transport via phosphate antiport (periplasm)
   2 Phosphate [cytosol] + D-Fructose 6-phosphate [periplasm] -> D-Fructose 6-phosphate [cytosol] + 2 Phosphate [periplasm]
   Genes: NP_763719.1
   MetaNetX MNXR99079, MNXR82676

13. Glucose-6-phosphate transport via phosphate antiport
   2 Phosphate [cytosol] + D-Glucose 6-phosphate [extracellular space] -> D-Glucose 6-phosphate [cytosol] + 2 Phosphate [extracellular space]
   Genes: NP_763719.1
   MetaNetX MNXR99913, MNXR69086

14. Glucose-6-phosphate transport via phosphate antiport (periplasm)
   2 Phosphate [cytosol] + D-Glucose 6-phosphate [periplasm] -> D-Glucose 6-phosphate [cytosol] + 2 Phosphate [periplasm]
   Genes: NP_763719.1
   MetaNetX MNXR99913, MNXR69086

15. D-Glucosamine 6-phosphate transport via phosphate antiport (periplasm)
   2 Phosphate [cytosol] + D-Glucosamine 6-phosphate [periplasm] -> D-Glucosamine 6-phosphate [cytosol] + 2 Phosphate [periplasm]
   Genes: NP_763719.1
   MetaNetX MNXR100032, MNXR2543

16. D-glucose transport via ABC system (periplasm), EC 3.6.3.17
   ATP [cytosol] + H2O [cytosol] + D-Glucose [periplasm] -> ADP [cytosol] + D-Glucose [cytosol] + H+ [cytosol] + Phosphate [cytosol]
   Genes: NP_763984.1
   MetaNetX MNXR100236, MNXR2686

17. Glutamine synthetase, EC 6.3.1.2
   ATP + L-Glutamate + Ammonium -> ADP + L-Glutamine + H+ + Phosphate  (cytosol)
   Genes: NP_764542.1
   Rhea 16169, 16170; KEGG R00253; MetaNetX MNXR100024, MNXR82966

18. Hexadecanoate transport via proton symport
   H+ [periplasm] + Hexadecanoate (n-C16:0) [periplasm] -> H+ [cytosol] + Hexadecanoate (n-C16:0) [cytosol]
   Genes: NP_765121.1
   MetaNetX MNXR100583, MNXR2932

19. Mannose-6-phosphate transport via phosphate antiport
   2 Phosphate [cytosol] + D-Mannose 6-phosphate [extracellular space] -> D-Mannose 6-phosphate [cytosol] + 2 Phosphate [extracellular space]
   Genes: NP_763719.1
   MetaNetX MNXR101384, MNXR3419

20. Mannose-6-phosphate transport via phosphate antiport (periplasm)
   2 Phosphate [cytosol] + D-Mannose 6-phosphate [periplasm] -> D-Mannose 6-phosphate [cytosol] + 2 Phosphate [periplasm]
   Genes: NP_763719.1
   MetaNetX MNXR101384, MNXR3419

21. Malic enzyme (NAD), EC 1.1.1.38, 1.1.1.39
   L-Malate + NAD+ -> CO2 + NADH + Pyruvate  (cytosol)
   Genes: NP_764932.1
   Rhea 12653, 12654; KEGG R00214; MetaNetX MNXR101446, MNXR3470

22. Phosphate transport via ABC system, EC 3.6.3.27
   ATP [cytosol] + H2O [cytosol] + Phosphate [extracellular space] -> ADP [cytosol] + H+ [cytosol] + 2 Phosphate [cytosol]
   Genes: NP_764262.1 or (NP_764622.1 and NP_764623.1 and NP_764624.1 and NP_764625.1)
   Rhea 24440, 24441; MetaNetX MNXR102870, MNXR4293

23. Putrescine transport via ABC system, EC 3.6.3.31
   ATP [cytosol] + H2O [cytosol] + Putrescine [extracellular space] -> ADP [cytosol] + H+ [cytosol] + Phosphate [cytosol] + Putrescine [cytosol]
   Genes: NP_763753.1 or NP_763984.1
   Rhea 29995, 29996; MetaNetX MNXR103338, MNXR4519

24. Putrescine transport via ABC system (periplasm), EC 3.6.3.31
   ATP [cytosol] + H2O [cytosol] + Putrescine [periplasm] -> ADP [cytosol] + H+ [cytosol] + Phosphate [cytosol] + Putrescine [cytosol]
   Genes: NP_763753.1 or NP_763984.1
   Rhea 29995, 29996; MetaNetX MNXR103338, MNXR4519

25. Sulfite transport via ABC system (periplasm)
   ATP [cytosol] + H2O [cytosol] + Sulfite [periplasm] -> ADP [cytosol] + H+ [cytosol] + Phosphate [cytosol] + Sulfite [cytosol]
   Genes: NP_763984.1
   MetaNetX MNXR104458, MNXR84202

26. Spermidine transport via ABC system, EC 3.6.3.31
   ATP [cytosol] + H2O [cytosol] + Spermidine [extracellular space] -> ADP [cytosol] + H+ [cytosol] + Phosphate [cytosol] + Spermidine [cytosol]
   Genes: NP_763753.1 or NP_763984.1 or (NP_764352.1 and NP_764353.1 and NP_764354.1 and NP_764355.1)
   Rhea 29999, 30000; MetaNetX MNXR104494, MNXR4889

27. Spermidine transport via ABC system (periplasm), EC 3.6.3.31
   ATP [cytosol] + H2O [cytosol] + Spermidine [periplasm] -> ADP [cytosol] + H+ [cytosol] + Phosphate [cytosol] + Spermidine [cytosol]
   Genes: NP_763753.1 or NP_763984.1
   Rhea 29999, 30000; MetaNetX MNXR104494, MNXR4889

28. Sulfate transport via ABC system, EC 3.6.3.25
   ATP [cytosol] + H2O [cytosol] + Sulfate [extracellular space] -> ADP [cytosol] + H+ [cytosol] + Phosphate [cytosol] + Sulfate [cytosol]
   Genes: NP_763984.1
   Rhea 10192, 10193; MetaNetX MNXR104655, MNXR4968

29. Thiosulfate transport via ABC system, EC 3.6.3.25
   ATP [cytosol] + H2O [cytosol] + Thiosulfate [extracellular space] -> ADP [cytosol] + H+ [cytosol] + Phosphate [cytosol] + Thiosulfate [cytosol]
   Genes: NP_763984.1
   Rhea 29871, 29872; MetaNetX MNXR104964, MNXR5156

30. Acetoin transport via ABC system
   ATP [cytosol] + H2O [cytosol] + R Acetoin [extracellular space] -> ADP [cytosol] + H+ [cytosol] + Phosphate [cytosol] + R Acetoin [cytosol]
   Genes: NP_765179.1 and NP_765955.1 and NP_765960.1
   MetaNetX MNXR95424

31. Acetoin efflux  via ABC system
   ATP [cytosol] + H2O [cytosol] + R Acetoin [cytosol] -> ADP [cytosol] + H+ [cytosol] + Phosphate [cytosol] + R Acetoin [extracellular space]
   Genes: NP_765179.1 and NP_765955.1 and NP_765960.1
   MetaNetX MNXR95425

32. Nitrate reductase (Ubiquinol-8)
   2 H+ [cytosol] + Nitrate [cytosol] + Ubiquinol-8 [cytosol] -> H2O [cytosol] + Nitrite [cytosol] + Ubiquinone-8 [cytosol] + 2 H+ [extracellular space]
   Genes: NP_765527.1 and NP_765528.1 and NP_765529.1 and NP_765530.1
   Rhea 29147, 29148; MetaNetX MNXR101986, MNXR55771

33. Nitrate transport in via nitrite antiport
   Nitrite [cytosol] + Nitrate [extracellular space] -> Nitrate [cytosol] + Nitrite [extracellular space]
   Genes: NP_765523.1
   Rhea 28743, 28744; MetaNetX MNXR101995, MNXR3847

34. Nitrate reductase (Menaquinol-8)
   2 H+ [cytosol] + Menaquinol 8 [cytosol] + Nitrate [cytosol] -> H2O [cytosol] + Menaquinone 8 [cytosol] + Nitrite [cytosol] + 2 H+ [extracellular space]
   Genes: NP_765527.1 and NP_765528.1 and NP_765529.1 and NP_765530.1
   Rhea 29139, 29140; MetaNetX MNXR101988, MNXR69545

Subsystem: sep02020